firefly bioluminescence (MetaCyc pathway; reactions matched in BKMS-react)

- quinol oxidase (electrogenic, proton-motive force generating) (EC 7.1.1.7) [Escherichia coli K-12 cydA, cydB, cydX; Bacillus subtilis subsp. subtilis str. 168 cydA, cydB]; laccase (EC 1.10.3.2) [Arabidopsis thaliana LAC10, LAC11, LAC12, LAC13, LAC14, TT10, LAC16, LAC17, LAC1, LAC2, LAC3, IRX12; Bacillus subtilis subsp. subtilis str. 168 cotA]; L-ascorbate oxidase (EC 1.10.3.3) [Arabidopsis thaliana AAO];  (EC 1.11.1); versatile peroxidase (EC 1.11.1.16); cytochrome-c peroxidase (EC 1.11.1.5) [Saccharomyces cerevisiae S288C CCP1]; tyrosinase (EC 1.14.18.1) [Homo sapiens TYR; Mus musculus Tyr]; ferroxidase (EC 1.16.3.1) [Homo sapiens CP, FXN, FTH1, FTMT, HEPH, HEPHL1; Mus musculus Cp, Fxn, Fth1, Ftmt, Heph, Hephl1; Saccharomyces cerevisiae S288C FET3, YFH1; Escherichia coli K-12 bfr; Arabidopsis thaliana FH, FER1, FER2, FER3, FER4]: 2 quinol + O2[side 2] + 4 H+[side 2] = 2 quinone + 2 H2O[side 2] + 4 H+[side 1]
   note: Ref:1. Meth Enzymol 1987; 142: 165-169; natural substrates
   ids: KEGG R02363; MetaCyc RXN-18851,RXN-19775; SABIO-RK 14801,2310; BRENDA BR50916,BS260340
- steryl-beta-glucosidase (EC 3.2.1.104); coniferin beta-glucosidase (EC 3.2.1.126); beta-glucosidase (EC 3.2.1.21) [Homo sapiens GBA3; Escherichia coli K-12 bglX; Arabidopsis thaliana BGLU1, BGLU2, BGLU3, BGLU4, BGLU5, BGLU6, BGLU7, BGLU8, BGLU9, BGLU10, BGLU11, BGLU12]; glucan 1,4-beta-glucosidase (EC 3.2.1.74): (4-hydroxyphenyl)-beta-D-glucopyranoside + H2O = 4-hydroxyphenol + beta-D-glucopyranose
   note: natural substrates
   ids: MetaCyc RXN-18846; SABIO-RK 12771; BRENDA BS214457,BS443064
- no enzyme assigned; firefly luciferase (EC 1.13.12.7): D-luciferin + ATP = diphosphate + luciferyl-adenylate
   note: natural substrates
   ids: MetaCyc RXN-18847; BRENDA BS404866
- no enzyme assigned: 2-cyano-6-hydroxybenzothiazole + L-cysteine + oxidized electron carrier = L-firefly luciferin + ammonium + reduced two electron carrier
   note: natural substrates, generic
   ids: MetaCyc RXN-18839
- no enzyme assigned: 2-amino-3-[(2,5-dihydroxyphenyl)sulfanyl]propanoate + L-cysteine + oxidized electron carrier = L-firefly luciferin + CO2 + H2O + H+ + reduced two electron carrier
   note: natural substrates, generic
   ids: MetaCyc RXN-18843
- no enzyme assigned: 1,4-benzoquinone + L-cysteine = 2-amino-3-[(2,5-dihydroxyphenyl)sulfanyl]propanoate
   note: natural substrates
   ids: MetaCyc RXN-18844
- acyl-CoA hydrolase (EC 3.1.2.20) [Saccharomyces cerevisiae S288C ATF1; Escherichia coli K-12 tesB, yigI; Arabidopsis thaliana CNTE1, ACH2]: D-firefly luciferyl-CoA + H2O = D-firefly luciferin + coenzyme A + H+
   note: natural substrates
   ids: MetaCyc RXN-18840
-  (EC 5.1.99.M3): D-firefly luciferyl-CoA = L-firefly luciferyl-CoA
   note: natural substrates
   ids: MetaCyc RXN-18850
- no enzyme assigned: (D-firefly luciferyl)adenylate + dioxygen = firefly oxyluciferin-dioxetanone + AMP + H+ + hnu
   note: natural substrates, generic
   ids: MetaCyc RXN-18877
- no enzyme assigned: L-firefly luciferin + ATP + H+ = (L-firefly luciferyl)adenylate + diphosphate
   note: natural substrates
   ids: MetaCyc RXN-18841
-  (EC 3.12.1.M1): ground state firefly oxyluciferin + H2O + reduced two electron carrier = 2-cyano-6-hydroxybenzothiazole + thioglycolate + H+ + oxidized electron carrier
   note: natural substrates, generic
   ids: MetaCyc RXN-18845
- no enzyme assigned: (L-firefly luciferyl)adenylate + coenzyme A = L-firefly luciferyl-CoA + AMP + H+
   note: natural substrates
   ids: MetaCyc RXN-18842
- no enzyme assigned: firefly oxyluciferin-dioxetanone = excited state firefly oxyluciferin + CO2
   note: natural substrates
   ids: MetaCyc RXN-18848
- no enzyme assigned: excited state firefly oxyluciferin = ground state firefly oxyluciferin + hnu
   note: natural substrates, generic
   ids: MetaCyc RXN-18878
Gene names in square brackets are Swiss-Prot proteins with that EC number.